An enzyme

[Reaction]
- hydroxypyruvate = 2-hydroxy-3-oxopropanoate

[Reactions in KEGG]
- Hydroxypyruvate <=> 2-Hydroxy-3-oxopropanoate (R01394)

[Substrates]
- hydroxypyruvate

[Products]
- 2-hydroxy-3-oxopropanoate

[Pathways]
- Glyoxylate and dicarboxylate metabolism (map00630)
- Metabolic pathways (map01100)

Name of this enzyme: hydroxypyruvate isomerase
EC 5.3.1.22
Class: Isomerases > Intramolecular oxidoreductases > Interconverting aldoses and ketoses, and related compounds
Systematic name: hydroxypyruvate aldose-ketose-isomerase

[Orthologs]
- hydroxypyruvate isomerase (hyi, gip, K01816): human HYI; E. coli hyi

[History]
- EC 5.3.1.22 created 1983

[References]
- de Windt FE and van der Drift C. Purification and some properties of hydroxypyruvate isomerase of Bacillus fastidiosus. Biochim Biophys Acta 613:556-62 (1980) PMID:7448201
